Possible Homo sapiens genes, matched automatically to the figure's text: MTOR, TSC1, PKD1

Caption: mTOR signaling pathway in podocyte autophagy. PI3K-I: class I phosphatidylinositol 3-kinase; Akt/PKB: protein kinase B; TSC: tuberous sclerosis complex; ATP: adenosine triphosphate; AMPK: AMP-activated protein kinase.
Paper: Podocyte Autophagy: A Potential Therapeutic Target to Prevent the Progression of Diabetic Nephropathy. Na Liu, et al. J Diabetes Res. 2017;2017:3560238. PMC5420432, Figure 1
Pathway figure: mTOR signaling pathway in podocyte autophagy
